Organism: Arabidopsis thaliana
Source: PlantGSEA

Genes (19):
ABCB1, ABCB11, ABCB12, ABCB13, ABCB14, ABCB16, ABCB17, ABCB18, ABCB19, ABCB2, ABCB20, ABCB21, ABCB3, ABCB4, ABCB5, ABCB6, ABCB7, ABCB9, PGP10

Gene list: ABC_SUPERFAMILY_MDR_SUBFAMILY
ABC Superfamily ,MDR subfamily
Collection: other
